A KEGG ortholog group

[Reactions catalysed]
- 3-Hydroxy-9,10-secoandrosta-1,3,5(10)-triene-9,17-dione + Reduced FMN + Oxygen <=> 3,4-Dihydroxy-9,10-secoandrosta-1,3,5(10)-triene-9,17-dione + FMN + H2O (R09819)

[Pathways]
- Steroid degradation (map00984)
- Metabolic pathways (map01100)
- Microbial metabolism in diverse environments (map01120)

[Functional classification]
- Enzymes > 1. Oxidoreductases > 1.14  Acting on paired donors, with incorporation or reduction of molecular oxygen > 1.14.14  With reduced flavin or flavoprotein as one donor, and incorporation of one atom of oxygen into the other donor > 1.14.14.12  this ortholog

Name of this ortholog: 3-hydroxy-9,10-secoandrosta-1,3,5(10)-triene-9,17-dione monooxygenase
KEGG ortholog K16047
Symbol: hsaA
EC: 1.14.14.12

[Genes in model organisms]
- Mycobacterium tuberculosis H37Rv: hsaA

[Cross-references]
- COG: COG1960

[References]
- Dresen C et al. A flavin-dependent monooxygenase from Mycobacterium tuberculosis involved in cholesterol catabolism. J Biol Chem 285:22264-75 (2010) doi:10.1074/jbc.M109.099028
- Ouellet H et al. Cholesterol catabolism as a therapeutic target in Mycobacterium tuberculosis. Trends Microbiol 19:530-9 (2011) doi:10.1016/j.tim.2011.07.009
